Complex: SCF(COI1) ubiquitin ligase complex, variant CUL1-RBX1B-ASK11
Organism: Arabidopsis thaliana
Complex Portal accession: CPX-1459
Also called: Cullin-RING E3 ubiquitin ligase 1; Cullin-Really Interesting New Gene E3 Ligase 1; SCF-COI1 ubiquitin-ligase complex; CRL1 complex; Cullin-RING Ligase 1 complex; Cullin-RING ubiquitin Ligase 1 complex
Assembly: Heterotetramer

SCF(COI1) is a member of the SCF (Skp1-Cullin-F-box) E3 ubiquitin ligase family, which catalyse the last step of ubiquitination cascade, promoting transfer of ubiquitin from an E2 enzyme to form a covalent bond with a substrate lysine. It perceives jasmonate signal and degrades Jasmonate ZIM Domain (JAZ) proteins, which repress the transcription factor MYC2 (Q39204) that binds to cis-acting elements of jasmonate response genes.

Properties: CUL1 is rigid and elongated and functions as a scaffold in the complex. ASK11 binds to the N-terminal Cullin repeat region 1 of CUL1 (CR1) and acts as an adapter recruiting the F-box protein COI1 which binds jasmonate and the substrate JAZ proteins. RBX1B binds to the C-terminal cullin-homology domain of CUL1 (CH) and recruits the E2 enzyme. N-terminal tri-helical F-box motif of COI1 binds to ASK11 via its C-terminal horseshoe-shaped solenoid domain formed by 18 tandem leucine-rich repeats (LRR). The top surface of the COI1 LRR domain has three long intra-repeat loops (loop-2, loop-12 and loop-14) that are involved in hormone and polypeptide substrate binding. The short Glu200-Val220 sequence of JAZ family protein TIFY10A (Q9LMA8) functions as the JAZ1 degron. Inositol pentakisphosphate functions as a cofactor of COI1 and potentiates jasmonate perception by the complex.

Gene Ontology: SCF ubiquitin ligase complex (GO:0019005); jasmonic acid mediated signaling pathway (GO:0009867); response to jasmonic acid (GO:0009753)

Components:
- jasmonates (CHEBI:24937), 1 copy
- zinc(2+) (CHEBI:29105), 3 copies
- COI1 (Coronatine-insensitive protein 1, UniProt O04197), 1 copy
- ASK11 (SKP1-like protein 11, UniProt O49484), 1 copy
- CUL1 (Cullin-1, UniProt Q94AH6), 1 copy
- RBX1B (RING-box protein 1b, UniProt Q9M2B0), 1 copy

EC: 2.3.2.27
Evidence: biological system reconstruction evidence based on inference from background scientific knowledge used in manual assertion (ECO:0005547)
References: PMID 21554755, PMID 20927106